MNXR119294: reaction in the MetaNetX namespace

Reaction: a trans-delta20-39-hydroxy-40-methyl-C60:1-[acp] + Acceptor = a trans-delta20-39-oxo-40-methyl-C60:1-[acp] + a reduced two electron carrier
Not balanced or not checked.
Compounds:
- a trans-delta20-39-hydroxy-40-methyl-C60:1-[acp] (MNXM13131; metacycM:trans-D20-39-OH-40-Me-C60-1-ACPs), C74H141N3O10PS*2, charge -1, SMILES [*]N[C@@H](COP(=O)([O-])OCC(C)(C)[C@@H](O)C(=O)NCCC(=O)NCCSC(=O)CCCCCCCCCCCCCCCCCC/C=C/C(C)CCCCCCCCCCCCCCCCC(O)C(C)CCCCCCCCCCCCCCCCCC)C([*])=O
- Acceptor (MNXM8975; keggC:C00028)
- a trans-delta20-39-oxo-40-methyl-C60:1-[acp] (MNXM148021; metacycM:trans-D20-39-oxo-40-Me-C60-1-ACPs), C74H139N3O10PS*2, charge -1, SMILES [*]N[C@@H](COP(=O)([O-])OCC(C)(C)[C@@H](O)C(=O)NCCC(=O)NCCSC(=O)CCCCCCCCCCCCCCCCCC/C=C/C(C)CCCCCCCCCCCCCCCCC(=O)C(C)CCCCCCCCCCCCCCCCCC)C([*])=O
- a reduced two electron carrier (MNXM36; metacycM:Donor-H2), H4*, charge 0, SMILES [H][*]([H])([H])[H]
EC numbers: 1.1

The same reaction in each source database:
- MetaCyc RXN-15339: a trans-delta20-39-hydroxy-40-methyl-C60:1-[acp] + an oxidized electron carrier => a trans-delta20-39-oxo-40-methyl-C60:1-[acp] + a reduced two electron carrier
- ModelSEED rxn43903: Acceptor + a trans-delta20-39-hydroxy-40-methyl-C60:1-[acp] = Donor-H2 + a trans-delta20-39-oxo-40-methyl-C60:1-[acp]
